Pathway: XMP biosynthesis via salvage pathway
Organism: Pectobacterium carotovorum subsp. carotovorum (strain PC1)

Class: Purine metabolism

Sub-pathway: XMP from xanthine
Step 1 of 1: Xanthine-guanine phosphoribosyltransferase, gene gpt (PC1_3289), UniProt C6DCY0, EC 2.4.2.-, 2.4.2.22
  guanine + 5-phospho-alpha-D-ribose 1-diphosphate => GMP + diphosphate [RHEA:25424]
  xanthine + 5-phospho-alpha-D-ribose 1-diphosphate => XMP + diphosphate [RHEA:10800]
  hypoxanthine + 5-phospho-alpha-D-ribose 1-diphosphate => IMP + diphosphate [RHEA:17973]
  Cofactors: Mg(2+)
  Location: Cell inner membrane; Peripheral membrane protein
  Function: Purine salvage pathway enzyme that catalyzes the transfer of the ribosyl-5-phosphate group from 5-phospho-alpha-D-ribose 1-diphosphate (PRPP) to the N9 position of the 6-oxopurines guanine and xanthine to form the corresponding ribonucleotides GMP (guanosine 5'-monophosphate) and XMP (xanthosine 5'-monophosphate), with the release of PPi. To a lesser extent, also acts on hypoxanthine.
  Evidence for the pathway: by sequence model
